Complex: NUP214-ABL1(fusion kinase)-MAD2L1 complex
Species: Homo sapiens
Database: CORUM
Description: The oncogenic NUP214-ABL1 fusion kinase is a constitutively active protein tyrosine kinase that is found in 6% of patients with T-cell acute lymphoblastic leukemia and that promotes proliferation and survival of T-lymphoblasts. The kinase activation of NUP214-ABL1 depends on its localization at the nuclear pore complex. Three NUP214-ABL1-interacting proteins, MAD2L1, NUP155, and SMC4, are strictly required for the proliferation and survival of NUP214-ABL1-positive T-cell acute lymphoblastic leukemia cells (PMID: 23872305). The constitutively active NUP214-ABL1 fusion kinase consists of the N-terminal region of the nuclear pore complex protein NUP214 and of the same C-terminal part of ABL1 as in BCR-ABL1. At the time of annotation no unambiguous Uniprot ID could be found for the fusion protein. Both Uniprot IDs, ABL1 and NUP214, were therefore used for annotation of the complexes.
Functions: protein tyrosine kinase activity; nuclear pore; T cell proliferation; protein tyrosine kinase binding
Disease: The NUP214-ABL1 fusion protein is involved in T-cell acute lymphoblastic leukemia (T-ALL) (PMID: 23872305).
Drugs: The oncogenic NUP214-ABL1 fusion kinase is sensitive to imatinib and proliferation of cell lines expressing NUP214-ABL1 is inhibited by imatinib. The multi-kinase inhibitors dasatinib and bosutinib inhibit both ABL and SRC kinases and are used for the treatment of imatinib-resistant and -sensitive BCR-ABL-positive malignancies. NUP214-ABL1 activity is inhibited by dasatinib in in vitro kinase assays, proliferation of NUP214-ABL1-positive cells is inhibited by dasatinib and dasatinib inhibits NUP214-ABL1-positive leukemogenesis in mouse xenografts and primary NUP214-ABL1-positive T-ALL lymphoblasts (PMID: 23872305).
Cell line: ALL-SIL cell line, K-562 cell line, KE-37 cell line, HEK293T cells
Purification: coimmunoprecipitation; fluorescence technology; Identification by mass spectrometry; ha tag
Reference: PMID 23872305

Subunits (3):
- NUP214 (nucleoporin 214): Nuclear pore complex protein Nup214
- MAD2L1 (mitotic arrest deficient 2 like 1): Mitotic spindle assembly checkpoint protein MAD2A
- ABL1 (ABL proto-oncogene 1, non-receptor tyrosine kinase): Tyrosine-protein kinase ABL1
